A KEGG ortholog group

## Functional classification
- KEGG Orthology (KO) > Brite Hierarchies > Protein families: signaling and cellular processes > Transporters
- Transporters > Major facilitator superfamily (MFS) > Organic acid transporters > Aromatic acid:H+ symporter (AAHS) family

Name of this ortholog: MFS transporter, AAHS family, 3-hydroxyphenylpropionic acid transporter
KEGG ortholog K05819
Symbol: mhpT

## Genes in model organisms
- Escherichia coli K-12 MG1655: mhpT

## Cross-references
- COG: COG2814
- TC: 2.A.1.15.2

## References
- Ferrandez A et al. Genetic characterization and expression in heterologous hosts of the 3-(3-hydroxyphenyl)propionate catabolic pathway of Escherichia coli K-12. J Bacteriol 179:2573-81 (1997) PMID:9098055
